Defective ABCB6 causes MCOPCB7

Organism: Homo sapiens
Source: Reactome R-HSA-5683371

ATP-binding cassette sub-family B member 6 (ABCB6), uniquely located on the outer mitochondrial membrane in homodimeric form, plays a crucial role in haem synthesis by mediating porphyrin uptake into the mitochondria. Defects in ABCB6 can cause isolated colobomatous microphthalmia 7 (MCOPCB7; MIM:614497), a developmental defect of the eye resulting from abnormal or incomplete fusion of the optic fissure with associated microphthalmia (eyeballs are abnormally small). Coloboma is thought to play an important role in the early development of the CNS, including that of the eye (Wang et al. 2012).
PMID: 22226084

Part of: ABC transporter disorders

Steps:

Step 1: Defective ABCB6 does not transport porphyrin from cytosol into mitochondria matrix
Failed reaction: it does not take place, and no products form. Normal inputs: H2O + porphyrin + ATP
Location: cytosol
Defective catalyst: ABCB6 mutants [mitochondrial outer membrane], lacking its normal ABC-type heme transporter activity (EC 7.6.2.5)
ATP-binding cassette sub-family B member 6 (ABCB6), uniquely located on the outer mitochondrial membrane in homodimeric form, plays a crucial role in haem synthesis by mediating porphyrin uptake into the mitochondria. Defects in ABCB6 can cause isolated colobomatous microphthalmia 7 (MCOPCB7; MIM:614497), a developmental defect of the eye resulting from abnormal or incomplete fusion of the optic fissure with associated microphthalmia (eyeballs are abnormally small). Coloboma is thought to play an important role in the early development of the CNS, including that of the eye. Mutations causing MCOPCB7 are L811V and A57T (Wang et al. 2012).
Where:
  ABCB6 mutants = any of ABCB6 A57T, ABCB6 L811V
PMID: 22226084

Participating genes (1): ABCB6